ESR1-SP1 complex

Organism: Homo sapiens

Subunits:
Estrogen receptor (ESR1, UniProt P03372). Nuclear hormone receptor. The steroid hormones and their receptors are involved in the regulation of eukaryotic gene expression and affect cellular proliferation and differentiation in target tissues. Can activate the transcriptional activity of TFF1
Transcription factor Sp1 (SP1, UniProt P08047). Transcription factor that can activate or repress transcription in response to physiological and pathological stimuli. Binds with high affinity to GC-rich motifs and regulates the expression of a large number of genes involved in a variety of processes such as cell growth, apoptosis, differentiation and immune responses. Highly regulated by post-translational modifications (phosphorylations, sumoylation, proteolytic cleavage, glycosylation and acetylation). Binds also the PDGFR- alpha G-box promoter. May have a role in modulating the cellular response to DNA damage. Implicated in chromatin remodeling. Plays a role in the recruitment of SMARCA4/BRG1 on the c-FOS promoter. Plays an essential role in the regulation of FE65 gene expression